The synthetic pathway from ceramide
Glycosphingolipid Modification: Structural Diversity, Functional and Mechanistic Integration of Diabetes. Tadashi Yamashita. Diabetes Metab J. 2011 Aug;35(4):309-316. PMC3178690, F1

The synthetic pathway from ceramide. Following the synthesis of glucosylceramide, sphingomyelin, galactosylceramide, ceramide-1-phosphate, and sphingosine-1-phosphate, the derivatives are synthesized by enzyme activities predominantly in the Golgi apparatus.
